FA complex (Fanconi anemia complex) 2

Organism: Homo sapiens

Subunits:
Bloom syndrome protein (BLM, UniProt P54132), EC 3.6.4.12. Participates in DNA replication and repair. Exhibits a magnesium-dependent ATP-dependent DNA-helicase activity that unwinds single- and double-stranded DNA in a 3'-5' direction. Involved in 5'-end resection of DNA during double-strand break (DSB) repair: unwinds DNA and recruits DNA2 which mediates the cleavage of 5'-ssDNA.
Fanconi anemia group A protein (FANCA, UniProt O15360). DNA repair protein that may operate in a postreplication repair or a cell cycle checkpoint function. May be involved in interstrand DNA cross-link repair and in the maintenance of normal chromosome stability.
Fanconi anemia group B protein (FANCB, UniProt Q8NB91). DNA repair protein required for FANCD2 ubiquitination.
Fanconi anemia group C protein (FANCC, UniProt Q00597). DNA repair protein that may operate in a postreplication repair or a cell cycle checkpoint function. May be implicated in interstrand DNA cross-link repair and in the maintenance of normal chromosome stability. Upon IFNG induction, may facilitate STAT1 activation by recruiting STAT1 to IFNGR1.
Fanconi anemia group E protein (FANCE, UniProt Q9HB96). As part of the Fanconi anemia (FA) complex functions in DNA cross-links repair. Required for the nuclear accumulation of FANCC and provides a critical bridge between the FA complex and FANCD2.
Fanconi anemia group F protein (FANCF, UniProt Q9NPI8). DNA repair protein that may operate in a postreplication repair or a cell cycle checkpoint function. May be implicated in interstrand DNA cross-link repair and in the maintenance of normal chromosome stability (By similarity).
Fanconi anemia group G protein (FANCG, UniProt O15287). DNA repair protein that may operate in a postreplication repair or a cell cycle checkpoint function. May be implicated in interstrand DNA cross-link repair and in the maintenance of normal chromosome stability. Candidate tumor suppressor gene.
E3 ubiquitin-protein ligase FANCL (FANCL, UniProt Q9NW38), EC 6.3.2.-. Ubiquitin ligase protein that mediates ubiquitination of FANCD2, a key step in the DNA damage pathway. May be required for proper primordial germ cell proliferation in the embryonic stage, whereas it is probably not needed for spermatogonial proliferation after birth
RecQ-mediated genome instability protein 1 (RMI1, UniProt Q9H9A7). Essential component of the RMI complex, a complex that plays an important role in the processing of homologous recombination intermediates to limit DNA crossover formation in cells. Promotes TOP3A binding to double Holliday junctions (DHJ) and hence stimulates TOP3A-mediated dissolution. Required for BLM phosphorylation during mitosis. Within the BLM complex, required for BLM and TOP3A stability.
Replication protein A 70 kDa DNA-binding subunit (RPA1, UniProt P27694). As part of the heterotrimeric replication protein A complex (RPA/RP-A), binds and stabilizes single-stranded DNA intermediates, that form during DNA replication or upon DNA stress. It prevents their reannealing and in parallel, recruits and activates different proteins and complexes involved in DNA metabolism. Thereby, it plays an essential role both in DNA replication and the cellular response to DNA damage (PubMed:9430682). In the cellular response to DNA damage, the RPA complex controls DNA repair and DNA damage checkpoint activation. Through recruitment of ATRIP activates the ATR kinase a master regulator of the DNA damage response (PubMed:24332808). It is required for the recruitment of the DNA double-strand break repair factors RAD51 and RAD52 to chromatin in response to DNA damage (PubMed:17765923). Also recruits to sites of DNA damage proteins like XPA and XPG that are involved in nucleotide excision repair and is required for this mechanism of DNA repair (PubMed:7697716). Plays also a role in base excision repair (BER) probably through interaction with UNG (PubMed:9765279). Through RFWD3 may activate CHEK1 and play a role in replication checkpoint control. Also recruits SMARCAL1/HARP, which is involved in replication fork restart, to sites of DNA damage. May also play a role in telomere maintenance (PubMed:17959650). As part of the alternative replication protein A complex, aRPA, binds single-stranded DNA and probably plays a role in DNA repair. Compared to the RPA2-containing, canonical RPA complex, may not support chromosomal DNA replication and cell cycle progression through S-phase. The aRPA may not promote efficient priming by DNA polymerase alpha but could support DNA synthesis by polymerase delta in presence of PCNA and replication factor C (RFC), the dual incision/excision reaction of nucleotide excision repair and RAD51-dependent strand exchange (PubMed:19996105).
DNA topoisomerase 3-alpha (TOP3A, UniProt Q13472), EC 5.99.1.2. Releases the supercoiling and torsional tension of DNA introduced during the DNA replication and transcription by transiently cleaving and rejoining one strand of the DNA duplex. Introduces a single-strand break via transesterification at a target site in duplex DNA. The scissile phosphodiester is attacked by the catalytic tyrosine of the enzyme, resulting in the formation of a DNA-(5'-phosphotyrosyl)-enzyme intermediate and the expulsion of a 3'-OH DNA strand. The free DNA strand then undergoes passage around the unbroken strand thus removing DNA supercoils. Finally, in the religation step, the DNA 3'-OH attacks the covalent intermediate to expel the active-site tyrosine and restore the DNA phosphodiester backbone. Essential component of the RMI complex, a complex that plays an important role in the processing of homologous recombination intermediates to limit DNA crossover formation in cells. Has DNA decatenation activity.